Type: protein
Organism: Homo sapiens

Curated causal relations that act on it:
PRKDC (DNA-dependent protein kinase catalytic subunit) up-regulates the activity of [this protein] by phosphorylation at Ser327 (SLETLRNsSPEDLFD), Ser328 (LETLRNSsPEDLFDE).
  Evidence (PMID 26774286; Homo sapiens, MiaPaCa-2 cell): In response to ionizing radiation, ATM phosphorylates FBXW7 at serine 26 to recruit it to DNA double-strand break (DSB) sites, whereas activated DNA-PKcs phosphorylates [this protein] at serines 325/326, which promotes binding of [this protein] to FBXW7. SCF(FBXW7) E3 ligase then promotes polyubiquitylation of [this protein] at lysine 296 via lysine 63 linkage for enhanced association with the Ku70/80 complex to facilitate NHEJ repair.

CHD2 (ATP-dependent chromatin remodeler CHD2) up-regulates the quantity of [this protein] by relocalization.
  Evidence (PMID 26895424; Homo sapiens, U2-OS cell): CHD2 Promotes the Recruitment of Core NHEJ Factors. overexpression of ATPase-dead CHD2 (K515R; Figure S5F), but not wild-type CHD2, also reduced the recruitment of [this protein] (Figure 5E). Together, these findings suggest that the chromatin remodeling activity of CHD2 promotes the efficient assembly of NHEJ complexes at DSBs.

SCF-FBW7 (complex: SKP1, CUL1, FBXW7) up-regulates the activity of [this protein] by ubiquitination at Lys296 (QENQLQEkENSRPDS).
  Evidence (PMID 26774286; Homo sapiens, MiaPaCa-2 cell): In response to ionizing radiation, ATM phosphorylates FBXW7 at serine 26 to recruit it to DNA double-strand break (DSB) sites, whereas activated DNA-PKcs phosphorylates [this protein] at serines 325/326, which promotes binding of [this protein] to FBXW7. SCF(FBXW7) E3 ligase then promotes polyubiquitylation of [this protein] at lysine 296 via lysine 63 linkage for enhanced association with the Ku70/80 complex to facilitate NHEJ repair.

Regulated entity: XRCC4
Identifier: Q13426
Protein name: DNA repair protein XRCC4